4 Manganese(3+) + Oxygen + 6 H2O <=> 4 Mn(IV)O2 + 12 H+
KEGG reaction R11882

Equation
4 Manganese(3+) + Oxygen + 6 H2O <=> 4 Mn(IV)O2 + 12 H+

Compounds
* H2O (C00001, H2O)
* Oxygen (C00007, O2)
* H+ (C00080, H)
* Manganese(3+) (C19611, Mn)
* Mn(IV)O2 (C21744)

Enzymes
* manganese oxidase (EC 1.16.3.3)

Comment
* the second step of two-step reaction (see R11880, R11881+R11882)

Cross-references
* RHEA: 52251
